Complex: MORF1 histone acetyltransferase complex
Organism: Homo sapiens
Complex Portal accession: CPX-738
Also called: BR140:ING5:KAT6B:MEAF6 complex; BRPF1:ING5:KAT6B:CENP-28 complex; BRPF1:ING5:KAT6B:EAF6 complex; BRPF1:ING5:MORF:MEAF6 complex; BRPF1:ING5:MYST4:MEAF6 complex; BRPF1:ING5:MOZ2:MEAF6 complex; BRPF1:ING5:KIAA0383:MEAF6 complex; MORF HAT complex

Regulates chromatin modification and structure via histone acetylation. The MORF1 complex is a histone H4-specific acetyltransferase which acetylates free histones H3, H4, H2A and H2B and has been shown to control expression of HOX genes. The complex is a strong co-activator of the RUNX transcription factors, the master regulators of hematopoiesis and is required for the development and maintenance of hematopoietic stem cells.

Properties: The BRPF1 subunit acts as a scaffold protein for this complex. The ING5 subunit has a PHD-type zinc finger that mediates binding to histone H3 methylated at lysine 4 (H3K4me3), which appears to stimulate the activity of this complex. Histone acetylation by KAT6B increases the affinity of the MORF HAT complex for chromatin through binding of the BRPF1 bromodomain and KAT6B PHD12 to the acetyllysine modifications, thus creating a positive feedback loop, increasing acetylation of chromatin and up-regulating gene expression.

Gene Ontology: regulation of developmental process (GO:0050793); MOZ/MORF histone acetyltransferase complex (GO:0070776); histone acetyltransferase activity (GO:0004402); regulation of transcription, DNA-templated (GO:0006355); nucleus (GO:0005634); regulation of hemopoiesis (GO:1903706)

Components:
- BRPF1 (Peregrin, UniProt P55201)
- KAT6B (Histone acetyltransferase KAT6B, UniProt Q8WYB5)
- ING5 (Inhibitor of growth protein 5, UniProt Q8WYH8)
- MEAF6 (Chromatin modification-related protein MEAF6, UniProt Q9HAF1)

Disease: A chromosomal aberration involving KAT6B may be a cause acute myeloid leukemias. (Translocation t(10;16)(q22;p13) with CREBBP).(EFO:1000068): A clonal (malignant) hematopoietic disorder with an acute onset, affecting the bone marrow and the peripheral blood. The malignant cells show minimal differentiation and are called blasts, either myeloid blasts (myeloblasts) or lymphoid blasts (lymphoblasts)..; Mutations affecting KAT6B cause the Ohdo syndrome, SBBYS variant (MONDO:0011365): A syndrome characterized by distinctive facial appearance with severe blepharophimosis, an immobile mask-like face, a bulbous nasal tip, and a small mouth with a thin upper lip. The condition presents in infancy with severe hypotonia and feeding problems. Associated skeletal problems include joint laxity, abnormally long thumbs and great toes, and dislocated or hypoplastic patellae. Structural cardiac defects are present in around 50% of cases, and dental anomalies, including small and pointed teeth, are common. Optic atrophy and conductive or sensorineural deafness are repeatedly reported. Many affected individuals have abnormalities of thyroid structure or function. SBBYSS is usually associated with severe mental retardation, delayed motor milestones, and significantly impaired speech.; Mutations affecting KAT6B cause the Genitopatellar syndrome (MONDO:0011640): A rare disorder consisting of microcephaly, severe psychomotor retardation, and characteristic coarse facial features, including broad nose and small or retracted chin, associated with congenital flexion contractures of the lower extremities, abnormal or missing patellae, and urogenital anomalies.
EC: 2.3.1.48
hu.MAP: huMAP3_03602.1
Evidence: biological system reconstruction evidence based on inference from background scientific knowledge used in manual assertion (ECO:0005547)
References: PMID 16387653, PMID 18794358